MNXR180769: Digalactosyldiacylglycerol synthase (18:1(9Z)/16:1(9Z))

Reaction: UDP (MNXM1102128) + Digalactosyldiacylglycerol (1-(9Z)-octadecenoyl,2-(9Z)-hexadecenoyl, 18:1(9Z)/16:1(9Z)) (MNXM146384) = UDP-alpha-D-galactose (MNXM1104754) + Monogalactosyldiacylglycerol (1-(9Z)-octadecenoyl,2-(9Z)-hexadecenoyl, 18:1(9Z)/16:1(9Z)) (MNXM147159)
Not balanced or not checked.

The same reaction in each source database:
- BiGG DGDGS1819Z1619Z (Digalactosyldiacylglycerol synthase (18:1(9Z)/16:1(9Z))): Digalactosyldiacylglycerol (1-(9Z)-octadecenoyl,2-(9Z)-hexadecenoyl, 18:1(9Z)/16:1(9Z)) + H+ + UDP C9H11N2O12P2 = Monogalactosyldiacylglycerol (1-(9Z)-octadecenoyl,2-(9Z)-hexadecenoyl, 18:1(9Z)/16:1(9Z)) + UDPgalactose
- BiGG DGDGS_OLE_HDE (UDP-galactose-dependent DGDG synthase(18:1(9Z)/16:1(9Z))): H+ + UDP C9H11N2O12P2 + Digalactosyldiacylglycerol (1-(9Z)-octadecenoyl,2-(9Z)-hexadecenoyl, 18:1(9Z)/16:1(9Z)) = UDPgalactose + Monogalactosyldiacylglycerol (1-(9Z)-octadecenoyl,2-(9Z)-hexadecenoyl, 18:1(9Z)/16:1(9Z))
- ModelSEED rxn34915 (digalactosyldiacylglycerol synthase (18:1(9Z)/16:1(9Z)); R_DGDGS1819Z1619Z): UDP-galactose + Monogalactosyldiacylglycerol (1-(9Z)-octadecenoyl,2-(9Z)-hexadecenoyl, 18:1(9Z)/16:1(9Z)) = UDP + H+ + Digalactosyldiacylglycerol (1-(9Z)-octadecenoyl,2-(9Z)-hexadecenoyl, 18:1(9Z)/16:1(9Z))
